Mkrn1 (MGI:MGI:1859353)
GO-CAM causal activity model. Organism: Mus musculus.

Annotated activities:
- Mkrn1 has chromatin binding [PMID 15522233]
- Mkrn1 acts causally upstream of or within cellular response to leukemia inhibitory factor [PMID 20439489]